Diazinon
Hyalella azteca, Comparative Toxicogenomics Database, MeSH D003976

Interactions in context:
- [Atrazine co-treated with Diazinon] results in decreased activity of ACHE protein (PMID 12109753)
